1,1-Dichloro-2-(dihydroxy-4'-chlorophenyl)-2-(4'- chlorophenyl)ethylene (cpd04048) in ModelSEED biochemistry

formula C14H8Cl4O2, charge 0, mass 348.0; SMILES Oc1c(Cl)ccc(C(=C(Cl)Cl)c2ccc(Cl)cc2)c1O; InChIKey FLLUEFJGXSALFO-UHFFFAOYSA-N

Synonyms: 1,1-Dichloro-2-(dihydroxy-4'-chlorophenyl)-2-(4'-chlorophenyl)ethylene

KEGG C06644

Formed in:
- O2 + DDE => 1,1-Dichloro-2-(dihydroxy-4'-chlorophenyl)-2-(4'- chlorophenyl)ethylene (rxn03772)
Consumed in:
- O2 + 1,1-Dichloro-2-(dihydroxy-4'-chlorophenyl)-2-(4'- chlorophenyl)ethylene => H+ + 6-Oxo-2-hydroxy-7-(4'-chlorophenyl)-3,8,8-trichloroocta-2E,4E,7E- trienoate (rxn03569, EC 1.13.11.-)